# Orotate phosphoribosyltransferase (pyrE, PA5331); also called OPRT, OPRTase

Organism: Pseudomonas aeruginosa PAO1
General function: Involved in orotate phosphoribosyltransferase activity
Specific function: Catalyzes the transfer of a ribosyl phosphate group from 5-phosphoribose 1-diphosphate to orotate, leading to the formation of orotidine monophosphate (OMP)

## Metabolites
Orotic acid; Orotidylic acid; Phosphoribosyl pyrophosphate; Pyrophosphate

## Gene Ontology
Function: catalytic activity; orotate phosphoribosyltransferase activity; transferase activity; transferase activity, transferring glycosyl groups; transferase activity, transferring pentosyl groups
Process: cellular nitrogen compound metabolic process; metabolic process; nitrogen compound metabolic process; nucleobase, nucleoside and nucleotide metabolic process; nucleobase, nucleoside, nucleotide and nucleic acid metabolic process; nucleoside metabolic process; nucleoside phosphate metabolic process; nucleotide metabolic process; pyrimidine nucleotide biosynthetic process; pyrimidine nucleotide metabolic process